MNXR203321: reaction in the MetaNetX namespace

Reaction: (2S,3R)-diaminobutanoate = (2S,3S)-diaminobutanoate
Mass and charge balanced.
Compounds:
- (2S,3R)-diaminobutanoate (MNXM1410649; chebi:229741), C4H10N2O2, charge 0, SMILES C[C@@H]([NH3+])[C@H](N)C(=O)[O-]
- (2S,3S)-diaminobutanoate (MNXM1410650; chebi:229742), C4H10N2O2, charge 0, SMILES C[C@H]([NH3+])[C@H](N)C(=O)[O-]

The same reaction in each source database:
- Rhea 81227: (2S,3R)-diaminobutanoate = (2S,3S)-diaminobutanoate
